MNXR95467: Adenosylcobalamin phosphate phosphatase

Reaction: adenosylcob(III)alamin (MNXM1104551) [side 1] + phosphate (MNXM9) [side 2] = Adenosylcobalamin-phosphate (MNXM148035) [side 1] + H2O (WATER) [side 2]
Not balanced or not checked. Transport between compartments.
Compounds:
- adenosylcob(III)alamin (MNXM1104551; chebi:18408), C72H100CoN18O17P, charge 0, SMILES CC1=CC2=C(C=C1C)[N+]1=CN2[C@H]2O[C@H](CO)[C@@H](OP(=O)([O-])O[C@H](C)CNC(=O)CC[C@@]3(C)C4=C(C)C5=[N+]6C(=CC7=[N+]8C(=C(C)C9=[N+]%10[C@@](C)([C@@H]([C@@H]3CC(N)=O)N4[Co-3]168%10C[C@H]1O[C@@H](N3C=NC4=C3N=CN=C4N)[C@H](O)[C@@H]1O)[C@@](C)(CC(N)=O)[C@@H]9CCC(N)=O)[C@@](C)(CC(N)=O)[C@@H]7CCC(N)=O)C(C)(C)[C@@H]5CCC(N)=O)[C@H]2O
- phosphate (MNXM9; chebi:43474), HO4P, charge -2, SMILES [H]OP(=O)([O-])[O-]
- Adenosylcobalamin-phosphate (MNXM148035; biggM:adocblp)
- H2O (WATER; mnx:WATER), H2O, charge 0, SMILES [H]O[H]

The same reaction in each source database:
- BiGG ADOCBLPP (Adenosylcobalamin phosphate phosphatase): Adenosylcobalamin [cytosol] + Phosphate [periplasm] = H2O H2O [periplasm] + Adenosylcobalamin-phosphate [cytosol]
